Relations of Homo sapiens GOLGA6L4 in Comparative Toxicogenomics Database, through Pathway Commons

GOLGA6L4 is affected by bisphenol A [PMID 31715268]; testosterone [PMID 33359661].